Glyceroltrilinoleate (cpd29864) in ModelSEED biochemistry

Formed in:
- Glycerol + Linolenate <=> 3 H2O + Glyceroltrilinoleate (rxn31589)
Consumed in:
- 1.466 Glycerol trioleate + 0.373 glycerol tripalmitate + 1.035 Glyceroltrilinolate + 0.157 Glyceroltrilinoleate + 0.034 Glyceroltripalmitoleate + 0.093 Glyceroltristearate <=> lipids (rxn31596)